A KEGG ortholog group

## Reactions catalysed
  D-Mannose 6-phosphate <=> D-Fructose 6-phosphate (R00772)

## Pathways
  Fructose and mannose metabolism (map00051)
  Amino sugar and nucleotide sugar metabolism (map00520)
  Metabolic pathways (map01100)
  Biosynthesis of secondary metabolites (map01110)
  Biosynthesis of nucleotide sugars (map01250)

## Modules
  GDP-Man biosynthesis, Fru-6P => GDP-Man (M01000)
  GDP-D-Rha4N biosynthesis, Fru-6P => GDP-D-Rha4N (M01006)

## Functional classification
  Enzymes > 5. Isomerases > 5.3  Intramolecular oxidoreductases > 5.3.1  Interconverting aldoses and ketoses, and related compounds > 5.3.1.8  this ortholog

Name of this ortholog: mannose-6-phosphate isomerase
KEGG ortholog K28465
Symbol: pmi
EC: 5.3.1.8

## Cross-references
  COG: COG2942
  GO: 0004476

## References
  Schmidt M et al. The Rhizobium meliloti pmi gene encodes a new type of phosphomannose isomerase. Gene 122:35-43 (1992) PMID:1452036
